Isoleucine degradation (PW002491)

Organism: Saccharomyces cerevisiae S288C
Source: YMDB

Proteins
Pyruvate decarboxylase isozyme 2 (PDC5, YLR134W, P16467); Pyruvate decarboxylase isozyme 3 (PDC6, YGR087C, P26263); Pyruvate decarboxylase isozyme 1 (PDC1, YLR044C, P06169); Branched-chain-amino-acid aminotransferase, cytosolic (BAT2, YJR148W, P47176); Branched-chain-amino-acid aminotransferase, mitochondrial (BAT1, YHR208W, P38891); NADP-dependent alcohol dehydrogenase 7 (ADH7, YCR105W, P25377); NADP-dependent alcohol dehydrogenase 6 (ADH6, YMR318C, Q04894)

Metabolites
L-Isoleucine; NAD; NADH; Oxoglutaric acid; (S)-3-methyl-2-oxovaleric acid; L-Glutamic acid; 2-Methylbutanal; 2-methylbutan-1-ol; hydron; Carbon dioxide

Reactions of these enzymes among the pathway's metabolites
1. L-Isoleucine + hydron => Carbon dioxide + (S)-3-methyl-2-oxovaleric acid; enzyme: Branched-chain-amino-acid aminotransferase, cytosolic (BAT2)
2. hydron + (S)-3-methyl-2-oxovaleric acid => 2-Methylbutanal + Carbon dioxide; enzyme: Pyruvate decarboxylase isozyme 2 (PDC5), Pyruvate decarboxylase isozyme 1 (PDC1)
3. Oxoglutaric acid + L-Isoleucine <=> L-Glutamic acid + (S)-3-methyl-2-oxovaleric acid; enzyme: Branched-chain-amino-acid aminotransferase, cytosolic (BAT2), Branched-chain-amino-acid aminotransferase, mitochondrial (BAT1)